Pathway figure: Desmosomes as Signaling Hubs in the Regulation of Cell Behavior
Paper: Desmosomes as Signaling Hubs in the Regulation of Cell Behavior. Lisa Müller, et al. Front Cell Dev Biol. 2021;9:745670. PMC8495202, F2
Possible Homo sapiens genes, matched automatically to the figure's text: PKP2, DSG2, DSG3, DSC1, DSP, DSG1, PKP3, DSG4, PKP1, EGFR, EGF
Possible Mus musculus genes, matched automatically to the figure's text: Pkp2, Dsg2, Dsg3, Dsc1, Dsc3, Dsc2, Dsp, ras, Pkp3, Dsg4, Pkp1, Egfr, Egf

Caption: Epidermal growth factor receptor (EGFR) signaling as a critical regulator of desmosomes (created with biorender.com). (Upper panel) Modification of desmosomes by EGFR signaling. Binding of EGF family growth factors to their receptors activates the canonical RAS/RAF/MAPK signaling pathway. Several kinases of the pathway can phosphorylate desmosomal cadherins and PKPs, thereby affecting their stability as well as their localization at the cell membrane. At the same time, EGFR signaling alleviates transcription of desmosomal genes and promotes cell cycle gene expression thereby controlling the balance between proliferation, differentiation and cell-cell adhesion. (Lower panel) Impact of desmosomal proteins on EGFR signaling. The desmosomal cadherins DSG1-3 and DSC2 as well as PKP2 co-localize or interact with the EGFR at the cell membrane, thereby either activating or inhibiting RAS/RAF/MAPK signaling. DSC1/3 and PKP3 affect RAS/RAF/MAPK signaling probably without interfering directly with the EGFR.
